4,6--diprenylphlormethylbutanophenone (cpd32180) in ModelSEED biochemistry

formula C21H30O4, charge 0, mass 345.458; SMILES CCC(C)C(=O)c1c(O)c(CC=C(C)C)c(O)c(CC=C(C)C)c1O; InChIKey VXESUOYBWMDWCJ-UHFFFAOYSA-N

Synonyms: 2-methyl-1-[2,4,6-trihydroxy-3,5-bis(3-methylbut-2-en-1-yl)phenyl]butan-1-one; 3,5-diprenylphlormethylbutanophenone; 3,5-diprenylphlormethylbutyrophenone; deoxyadlupulone; diprenylphlormethylbutanophenone; diprenylphlormethylbutyrophenone

MetaCyc CPD-19789; ChEBI 134354

Formed in:
- DMAPP + 4-prenylphlormethylbutanophenone => PPi + 4,6--diprenylphlormethylbutanophenone (rxn48307)
Consumed in:
- O2 + Donor-H2 + 4,6--diprenylphlormethylbutanophenone <=> H2O + Acceptor + adhumulone (rxn42334, EC 1.14.99.M4)
- DMAPP + 4,6--diprenylphlormethylbutanophenone => PPi + H+ + adlupulone (rxn47744)